mmu-miR-299a-3p
Mus musculus, miRTarBase

Content: experimentally tested microRNA to target interactions; genes are those of the organism named

Weak evidence from HITS-CLIP, PMID 19536157 (1):
Gm4841

Weak evidence from HITS-CLIP, PMID 21258322 (2):
Syt7 Ankrd40

Weak evidence from HITS-CLIP, PMID 23597149 (1):
Irgq

Weak evidence from HITS-CLIP, PMID 25083871 (3):
Pctp, Pgm2l1, Ttc32
